Organism: Geobacillus sp. (strain WCH70)

Member: Heptaprenylglyceryl phosphate synthase, gene pcrB (GWCH70_0269), UniProt C5D4J0, EC 2.5.1.n9
  sn-glycerol 1-phosphate + all-trans-heptaprenyl diphosphate = 3-heptaprenyl-sn-glycero-1-phosphate + diphosphate [RHEA:33495]
  Cofactors: Mg(2+)
  Function: Prenyltransferase that catalyzes in vivo the transfer of the heptaprenyl moiety of heptaprenyl pyrophosphate (HepPP; 35 carbon atoms) to the C3 hydroxyl of sn-glycerol-1-phosphate (G1P), producing heptaprenylglyceryl phosphate (HepGP). This reaction is an ether-bond-formation step in the biosynthesis of archaea-type G1P-based membrane lipids found in Bacillales.
  Evidence for the pathway: by sequence model

Pathway: glycerophospholipid metabolism (membrane lipid metabolism) in Geobacillus sp. (strain WCH70).
